Kupffer's vesicle development enabled by akap12b Drer
GO-CAM causal activity model. Organism: Danio rerio.
Gene products: akap12b

Activities:
1. activity of akap12b [mutant phenotype: PMID 31383248]
   is causally upstream of or within Kupffer's vesicle development [mutant phenotype: PMID 31383248]